benzo(a)pyrene-7,8-dione
Mus musculus, Comparative Toxicogenomics Database, MeSH C076588

Interactions in context:
- AHR protein affects the reaction [benzo(a)pyrene-7,8-dione results in increased expression of CYP1A1 mRNA] (PMID 10706104)
- ARNT protein affects the reaction [benzo(a)pyrene-7,8-dione results in increased expression of CYP1A1 mRNA] (PMID 10706104)
- benzo(a)pyrene-7,8-dione results in increased phosphorylation of and results in increased activity of MAPK1 protein (PMID 12213569)
- benzo(a)pyrene-7,8-dione results in increased phosphorylation of and results in increased activity of MAPK3 protein (PMID 12213569)
